Reaction: 3 Oxophenylheptanoyl CoA + NADPH = 3 Hydroxyphenylheptanoyl CoA + NADP(+)
Not balanced or not checked.

The same reaction in each source database:
- BiGG: Nicotinamide adenine dinucleotide phosphate + 3 Hydroxyphenylheptanoyl CoA = H+ + Nicotinamide adenine dinucleotide phosphate - reduced + 3 Oxophenylheptanoyl CoA

Names: R Hydroxyacyl CoANADP oxidoreductase

Source identifiers: BiGG RHACOARP70
MetaNetX MNXR162579
